One subsystem of Ankrah2021 - Genome scale metabolic model of Drosophila gut microbe Acetobacter pomorum (BioModels MODEL2002040003), a genome-scale metabolic model of Acetobacter pomorum: 2 reactions and 1 gene.

reaction | equation | compartment | EC | gene rule | PMID
3-hydroxyisobutyryl-CoA hydrolase | (S)-3-Hydroxyisobutyryl-CoA + H2O => 3-Hydroxy-2-methylpropanoate + Coenzyme A + H+ | cytoplasm | 3.1.2.4 | ApDm4_1442 | -
3-hydroxyisobutyryl-CoA hydrolase | 3-Hydroxypropanoate + Coenzyme A + H+ => 3-Hydroxypropionyl-CoA + H2O | cytoplasm | 3.1.2.4 | ApDm4_1442 | -

Subsystem: Valine metabolism